Complex: EIF3 complex (EIF3B, EIF3G, EIF3I)
Species: Homo sapiens
Database: CORUM
Functions: translational initiation
Cell line: HeLa cells, HEK293 cells
Purification: pull down
Reference: PMID 14688252

Subunits (3):
- EIF3G (eukaryotic translation initiation factor 3 subunit G): Eukaryotic translation initiation factor 3 subunit G
- EIF3I (eukaryotic translation initiation factor 3 subunit I): Eukaryotic translation initiation factor 3 subunit I
- EIF3B (eukaryotic translation initiation factor 3 subunit B): Eukaryotic translation initiation factor 3 subunit B
